Organism: Shewanella putrefaciens (strain CN-32 / ATCC BAA-453)

Sub-pathway: D-glyceraldehyde 3-phosphate and glycerone phosphate from D-glucose
Step 2 of 4: Glucose-6-phosphate isomerase, gene pgi (Sputcn32_1048), UniProt A4Y493, EC 5.3.1.9
  alpha-D-glucose 6-phosphate = beta-D-fructose 6-phosphate [RHEA:11816]
  Location: Cytoplasm
  Function: Catalyzes the reversible isomerization of glucose-6-phosphate to fructose-6-phosphate.
  Evidence for the pathway: by sequence model

Sub-pathway: D-glyceraldehyde 3-phosphate from glycerone phosphate
Step 1 of 1: Triosephosphate isomerase, gene tpiA (Sputcn32_2838), UniProt A4Y9C4, EC 5.3.1.1
  D-glyceraldehyde 3-phosphate = dihydroxyacetone phosphate [RHEA:18585]
  Location: Cytoplasm
  Evidence for the pathway: by sequence model

Sub-pathway: pyruvate from D-glyceraldehyde 3-phosphate
Step 2 of 5: Phosphoglycerate kinase, gene pgk (Sputcn32_0874), UniProt A4Y3S0, EC 2.7.2.3
  (2R)-3-phosphoglycerate + ATP = (2R)-3-phospho-glyceroyl phosphate + ADP [RHEA:14801]
  Location: Cytoplasm
  Evidence for the pathway: by sequence model
Step 3 of 5: 2,3-bisphosphoglycerate-independent phosphoglycerate mutase, gene gpmI (Sputcn32_0040), UniProt A4Y1E3, EC 5.4.2.12
  (2R)-2-phosphoglycerate = (2R)-3-phosphoglycerate [RHEA:15901]
  Cofactors: Mn(2+)
  Function: Catalyzes the interconversion of 2-phosphoglycerate and 3-phosphoglycerate.
  Evidence for the pathway: by sequence model
Step 4 of 5: Enolase, gene eno (Sputcn32_2757), UniProt A4Y943, EC 4.2.1.11
  (2R)-2-phosphoglycerate = phosphoenolpyruvate + H2O [RHEA:10164]
  Cofactors: Mg(2+)
  Location: Cytoplasm. Secreted. Cell surface
  Evidence for the pathway: by sequence model

Pathway: glycolysis (carbohydrate degradation) in Shewanella putrefaciens (strain CN-32 / ATCC BAA-453).
